Binding of SARS-CoV-2 to ACE2 in enterocytes leads to intestinal barrier disruption
Adverse outcome pathway 422, AOP-Wiki. Short name: SARS-CoV-2 leads to intestinal barrier disruption
OECD status: Under Development

Events in order:
1. Molecular initiating event: Binding to ACE2 [molecular level]
2. Key event: SARS-CoV-2 cell entry [cellular level]
3. Key event: Interferon-I antiviral response, antagonized by SARS-CoV-2 [cellular level]
4. Key event: Increased SARS-CoV-2 production [cellular level]
5. Key event: Intestinal barrier, disruption [organ level]

Causal links:
- Binding to ACE2 -> SARS-CoV-2 cell entry (adjacent, evidence high, quantitative understanding high)
- SARS-CoV-2 cell entry -> Interferon-I antiviral response, antagonized by SARS-CoV-2 (adjacent, evidence low)
- Interferon-I antiviral response, antagonized by SARS-CoV-2 -> Increased SARS-CoV-2 production (adjacent, evidence low)
- Increased SARS-CoV-2 production -> Intestinal barrier, disruption (adjacent, evidence low, quantitative understanding low)

Prototypical stressors: Sars-CoV-2

Background:
AOP422 is developed within the CIAO project, "Modelling the Pathogenesis of COVID-19 Using the Adverse Outcome Pathway (AOP)". The overall goal is to organize and understand the vast amount of data that is constantly evolving as a result of the COVID-19 pandemic and identify uncertainties and knowledge gaps that may be missing using the AOP framework. Many AOPs were developed in the CIAO project, each AOP focusing on a specific element of the SARS-COV-2 virus responses in humans.
AOP422 focuses on the gastrointestinal disorders following SARS-CoV-2 infection of the enterocytes inducing disruption of intestinal barrier.

Evidence for chemical initiation (Binding to ACE2):
Receptor recognition is an essential determinant of molecular level in this AOP. ACE2 was reported as an entry receptor for SARS-CoV-2. The viral entry process is mediated by the envelope-embedded surface-located spike (S) glycoprotein. Jun Lan and Walls, A.C et al (Nature 581, 215–220; Cell 180, 281–292) demonstrated a critical initial step of infection at the molecular level from the interaction of ACE2 and S protein. ACE2 has shown that receptor binding affinity to S protein is nM range. To elucidate the interaction between the SARS-CoV-2 RBD and ACE2 at a higher resolution, they also determined the structure of the SARS-CoV-2 RBD–ACE2 complex using X-ray crystallography. The expression and distribution of the ACE2 in human body may indicate the potential infection of SARS-CoV-2. Through the developed single-cell RNA sequencing (scRNA-Seq) technique and single-cell transcriptomes based on the public database, researchers analyzed the ACE2 RNA expression profile at single-cell resolution. High ACE2 expression was identified in type II alveolar cells (Zou, X. et al. Front. Med.2020)
SARS-CoV-2 belongs to the Coronaviridae family, which includes evolutionary related enveloped (+) strand RNA viruses of vertebrates, such as seasonal common coronaviruses, SARS-CoV and CoV-NL63, SARS-CoV (Kim Young Jun et al)
Human viruses strains | Genus | Major cell receptor | First report | Animal reservoir | Intermediate host | Pathology | Diagnostic test | Evidence
HCoV-NL63 | Alphacoronavirus | ACE2 | 2004 | Bat | Unknown | Mild respiratory tract illness | RT-PCR, IF, ELISA, WB | Strong
SARS-CoV | Betacoronavirus | ACE2 | 2003 | Bat | Pangolin | Severe acute respiratory syndrome | RT-PCR, IF, ELISA, WB | Strong
SARS-CoV-2 | Betacoronavirus | ACE2 | 2020 | Bat | Pangolin | Severe acute respiratory syndrome | RT-PCR, IF, ELISA, WB | Strong

Known modulating factors:
Modulating Factor (MF) | Influence or Outcome | KER(s) involved
| |